[14C]GlySar
Type: synthetic organic

Targets:
- Peptide transporter 1 [SLC15A1] (non-selective; human; PMID 11284702, 7592745, 9610386, 27543355, 11454935, 9374833, 15567297, 18713951, 9379359, 9753615, 18824524, 9092716, 10578127, 10748266, 15974593, 8843163, 30135242)
- Peptide transporter 2 [SLC15A2] (non-selective; human; PMID 7592745, 9610386, 11454935, 9374833, 15567297, 18713951, 18824524, 9092716, 10578127, 10748266, 24548120, 14715149, 7756356)